Reaction: salicylate,NADH:oxygen oxidoreductase (1-hydroxylating,decarboxylating)
KEGG reaction R06915

## Equation
3-Methylsalicylate + Oxygen + NADH + H+ <=> 2,3-Dihydroxytoluene + NAD+ + CO2 + H2O

## Compounds
  H2O (C00001, H2O)
  NAD+ (C00003, C21H28N7O14P2)
  NADH (C00004, C21H29N7O14P2)
  Oxygen (C00007, O2)
  CO2 (C00011, CO2)
  H+ (C00080, H)
  2,3-Dihydroxytoluene (C02923, C7H8O2)
  3-Methylsalicylate (C14088, C8H8O3)

## Substrate-product pairs
  NAD+ / NADH (RC00001)
  2,3-Dihydroxytoluene / 3-Methylsalicylate (RC00389)

## Pathways
  Naphthalene degradation (map00626)
  Microbial metabolism in diverse environments (map01120)
  Degradation of aromatic compounds (map01220)

## Enzymes
  salicylate 1-monooxygenase (EC 1.14.13.1)

## Orthologs
  salicylate hydroxylase (K00480)
